Compound: Kanamycin D
KEGG compound C21253

[Properties]
* Formula: C18H35N3O12
* Exact mass: 485.2221
* Mol weight: 485.48

[Reactions]
* UDP-glucose + 2'-Deamino-2'-hydroxyneamine <=> UDP + Kanamycin D (R11271, EC 2.4.1.301)

[Pathways]
* Neomycin, kanamycin and gentamicin biosynthesis (map00524)
* Biosynthesis of secondary metabolites (map01110)

[Cross-references]
* PubChem: 315661352
* PDB-CCD: CJX[PDBj]
